9 reactions in ModelSEED biochemistry, ordered through shared intermediates.

1. Copalyl diphosphate => PPi + Levopimaradiene
  ent-Copalyl-diphosphate diphosphate-lyase [ent-abieta-8(14),12-diene-forming], rxn04176; EC 4.2.3.-, 4.2.3.32
2. NADPH + O2 + H+ + Levopimaradiene => H2O + NADP + levopimaradienol
  RXN-8515.c, rxn24972; EC 1.14.13.-
3. NADPH + O2 + H+ + levopimaradienol => H2O + NADP + levopiramadiene-diol
  RXN-8517.c, rxn24974; EC 1.14.13.-
4. levopiramadiene-diol <=> H2O + levopimaradienal
  RXN-8516.c, rxn24973
5. NADPH + O2 + levopimaradienal => H2O + NADP + L-Pimaric acid
  RXN-8518.c, rxn24975; EC 1.14.13.-
6. Geranylgeranyl diphosphate => Copalyl diphosphate
  (+)-Copalyl-diphosphate lyase (decyclizing), rxn15607; EC 5.5.1.12
7. Copalyl diphosphate => PPi + Levopimaradiene
  copalyl-diphosphate diphosphate-lyase [abieta-8(14),12-diene-forming], rxn39683; EC 4.2.3.32
8. O2 + Reduced flavin + levopimaradienal <=> H2O + 2 H+ + L-Pimaric acid + Flavin
  unnamed reaction, rxn43460
9. O2 + Reduced flavin + levopimaradienol <=> H2O + H+ + Flavin + levopiramadiene-diol
  unnamed reaction, rxn47826

Name of this MetaCyc pathway: levopimaric acid biosynthesis
Classes: Resin Acid Biosynthesis; Diterpenoid Biosynthesis; Terpenoid Biosynthesis; Secondary Metabolite Biosynthesis
Contained in: superpathway of diterpene resin acids biosynthesis